# Egl nine homolog 2 (gene EGLN2, UniProt Q96KS0, HMDBP09211, locus 19q13.2); also called Estrogen-induced tag 6, HIF-PH1, HIF-prolyl hydroxylase 1, HPH-1, HPH-3, Hypoxia-inducible factor prolyl hydroxylase 1, PHD1, Prolyl hydroxylase domain-containing protein 1

Organism: Homo sapiens
Type: enzyme
EC: 1.14.11.-, 1.14.11.29
Location: Nucleus; Cytoplasm
General function: Involved in oxidoreductase activity
Specific function: Cellular oxygen sensor that catalyzes, under normoxic conditions, the post-translational formation of 4-hydroxyproline in hypoxia-inducible factor (HIF) alpha proteins. Hydroxylates a specific proline found in each of the oxygen-dependent degradation (ODD) domains (N-terminal, NODD, and C-terminal, CODD) of HIF1A. Also hydroxylates HIF2A. Has a preference for the CODD site for both HIF1A and HIF2A. Hydroxylated HIFs are then targeted for proteasomal degradation via the von Hippel-Lindau ubiquitination complex. Under hypoxic conditions, the hydroxylation reaction is attenuated allowing HIFs to escape degradation resulting in their translocation to the nucleus, heterodimerization with HIF1B, and increased expression of hypoxy-inducible genes. EGLN2 is involved in regulating hypoxia tolerance and apoptosis in cardiac and skeletal muscle. Also regulates susceptibility to normoxic oxidative neuronal death.
Domains: 2OG-FeII_Oxy (PF03171)

## Reactions
Hypoxia-inducible factor-L-proline + Oxoglutaric acid + Oxygen = hypoxia-inducible factor-trans-4-hydroxy-L-proline + Succinic acid + CO(2) (experimental data)

## Associated metabolites
4-Hydroxyproline; L-Proline; Ascorbic acid (PMID 17627474, 17627521); Oxoglutaric acid; Oxygen; Succinic acid; Prolyl

## Pathways
HIF-1 signaling pathway (map04066); Renal cell carcinoma (map05211); The Oncogenic Action of Fumarate (SMP02295); The Oncogenic Action of Succinate (SMP02292)

## Gene Ontology
Biological process: regulation of transcription from RNA polymerase II promoter in response to hypoxia; intracellular estrogen receptor signaling pathway; cell redox homeostasis; regulation of cell growth; peptidyl-proline hydroxylation to 4-hydroxy-L-proline; positive regulation of protein catabolic process; regulation of neuron apoptotic process
Cellular component: nucleoplasm
Function: binding; catalytic activity; transition metal ion binding; cation binding; metal ion binding; vitamin binding; oxidoreductase activity; oxidoreductase activity, acting on paired donors, with incorporation or reduction of molecular oxygen; iron ion binding; l-ascorbic acid binding; ion binding
Molecular function: oxygen sensor activity; ferrous iron binding; peptidyl-proline 4-dioxygenase activity; L-ascorbic acid binding; oxidoreductase activity, acting on single donors with incorporation of molecular oxygen, incorporation of two atoms of oxygen
Process: oxidation reduction; metabolic process

## References
PMID 14702039, PMID 15489334, PMID 17974005, PMID 15057824, PMID 11574160, PMID 11595178, PMID 11595184, PMID 12163023, PMID 11850811, PMID 12039559, PMID 16509823